Relations of Homo sapiens ASB9 in Comparative Toxicogenomics Database, through Pathway Commons
Pathway Commons computed the links between genes from records about chemicals. Many just mean that two genes share a chemical or a treatment in the cited papers.

ASB9 has its expression controlled by NOG [PMID 27188386]; PPARA [PMID 19710929].
ASB9 has its state changed by ABCC1 [PMID 12018890, 23052202, 26598702]; AQP7 [PMID 11972053, 32406909]; AQP9 [PMID 11972053, 15336539, 16968895, 19100828, 19341753, 23563754 and 3 more]; AS3MT [PMID 28537708, 32406909]; CSF3 [PMID 22940758, 26598702]; CTSL [PMID 23968587, 32406909]; GSTO1 [PMID 16930657, 32406909]; PNP [PMID 12928150, 19248796, 32406909]; SLC2A1 [PMID 17064664, 26598702]; SLCO1B1 [PMID 16479312, 32406909].
ASB9 is affected by 2,3,7,8-tetrachlorodibenzodioxine [PMID 20106945, 21632981]; 8'-apo-beta,psi-caroten-8'-al [PMID 17034753]; Arsenic Trioxide [PMID 26598702]; CGP 52608 [PMID 28238834]; Copper [PMID 20971185]; N(alpha)-methyl-L-tryptophan [PMID 31054353]; aflatoxin B1 [PMID 20106945, 21632981, 22100608, 27153756, 30157460]; aflatoxin M1 [PMID 30928695]; all-trans-retinoic acid [PMID 23724009]; arsenite(3-) [PMID 32406909]; asbestos [PMID 17297452]; azathioprine [PMID 22623647]; benzo[a]pyrene [PMID 20106945, 21632981, 22316170, 26238291, 27901495, 32234424]; beta-carotene [PMID 17034753]; bisphenol A [PMID 30903817]; cisplatin [PMID 27392435]; copper(II) sulfate [PMID 19549813]; cyclosporin A [PMID 20106945, 21632981, 25562108]; dicrotophos [PMID 28302478]; dorsomorphin [PMID 27188386]; formaldehyde [PMID 23649840]; hydrogen peroxide [PMID 20044591]; ivermectin [PMID 32959892]; methyl methanesulfonate [PMID 23649840]; nickel atom [PMID 24768652, 25583101].
ASB9 is affected by panobinostat [PMID 27188386]; phenylmercury acetate [PMID 26272509, 27188386]; pirinixic acid [PMID 19710929]; quercetin [PMID 21632981]; sodium arsenite [PMID 29301061]; sulforaphane [PMID 31838189]; trichostatin A [PMID 24935251]; urethane [PMID 28818685]; valproic acid [PMID 23179753, 24383497, 24935251, 25979313, 26272509, 27188386 and 1 more]; vorinostat [PMID 26272509, 27188386].
ASB9 is in a complex with G3BP1; RORA.